# C5x-C6a:N1x+*-*+O6a:C1x+O5x-C1b+O6a; N1x-N1a:C5x-*:C5x-C5a
KEGG reaction class RC00632 (atom-type changes at the reaction centre, the different atoms and the matched atoms)

## Substrate-product pairs
  Barbiturate / 3-Oxo-3-ureidopropanoate
  N-Carbamoylsarcosine / N-Methylhydantoin
  (S)-Dihydroorotate / N-Carbamoyl-L-aspartate
  5,6-Dihydrouracil / 3-Ureidopropionate

## Reactions
  Barbiturate + H2O <=> 3-Oxo-3-ureidopropanoate (R02139)
  ATP + N-Methylhydantoin + 2 H2O <=> ADP + Orthophosphate + N-Carbamoylsarcosine (R03187)
  (S)-Dihydroorotate + H2O <=> N-Carbamoyl-L-aspartate (R01993)
  5,6-Dihydrouracil + H2O <=> 3-Ureidopropionate (R02269)

## Pathways
  Pyrimidine metabolism (rn00240)
  Arginine and proline metabolism (rn00330)
  beta-Alanine metabolism (rn00410)
  Pantothenate and CoA biosynthesis (rn00770)
  Metabolic pathways (rn01100)
  Biosynthesis of cofactors (rn01240)

## Orthologs
  dihydropyrimidinase [EC:3.5.2.2] (K01464)
  dihydroorotase [EC:3.5.2.3] (K01465)
  N-methylhydantoinase A [EC:3.5.2.14] (K01473)
  N-methylhydantoinase B [EC:3.5.2.14] (K01474)
  carbamoyl-phosphate synthase / aspartate carbamoyltransferase / dihydroorotase [EC:6.3.5.5 2.1.3.2 3.5.2.3] (K11540)
  barbiturase [EC:3.5.2.1] (K19794)
